Organism: Thermotoga neapolitana (strain ATCC 49049 / DSM 4359 / NBRC 107923 / NS-E)

Member: Flavin-dependent thymidylate synthase, gene thyX (CTN_0223), UniProt B9KBK3, EC 2.1.1.148
  dUMP + (6R)-5,10-methylene-5,6,7,8-tetrahydrofolate + NADPH + H(+) = dTMP + (6S)-5,6,7,8-tetrahydrofolate + NADP(+) [RHEA:29043]
  Cofactors: FAD
  Function: Catalyzes the reductive methylation of 2'-deoxyuridine-5'-monophosphate (dUMP) to 2'-deoxythymidine-5'-monophosphate (dTMP) while utilizing 5,10-methylenetetrahydrofolate (mTHF) as the methyl donor, and NADPH and FADH(2) as the reductant.
  Evidence for the pathway: by sequence model

Pathway: dTTP biosynthesis (pyrimidine metabolism) in Thermotoga neapolitana (strain ATCC 49049 / DSM 4359 / NBRC 107923 / NS-E).
